RHEA:46756: palmitoyl-[glycerolipid] 7-desaturase

Enzyme classification: EC 1.14.19.42, palmitoyl-[glycerolipid] 7-desaturase
Equation: a 1-acyl-2-hexadecanoyl-glycerolipid + 2 reduced [2Fe-2S]-[ferredoxin] + O2 + 2 H(+) = a 1-acyl-2-[(7Z)-hexadecenoyl]-glycerolipid + 2 oxidized [2Fe-2S]-[ferredoxin] + 2 H2O
Left side:
- a 1-acyl-2-hexadecanoyl-glycerolipid [1-acyl-2-palmitoylglycerolipid]: CHEBI:86999; formula C20H36O5R2, charge 0; SMILES *OC[C@@H](COC(*)=O)OC(=O)CCCCCCCCCCCCCCC
- O2 [dioxygen]: CHEBI:15379; formula O2, charge 0; SMILES O=O
- 2 x reduced [2Fe-2S]-[ferredoxin]: GENERIC:10001; reactive part [2Fe-2S](1+) (CHEBI:33738)
- 2 x H(+) [hydron]: CHEBI:15378; formula H, charge 1; SMILES [H+]
Right side:
- a 1-acyl-2-[(7Z)-hexadecenoyl]-glycerolipid [1-acyl-2-[(7Z)-hexadec-7-enoyl]-glycerolipid]: CHEBI:87000; formula C20H34O5R2, charge 0; SMILES *OC[C@@H](COC(*)=O)OC(=O)CCCCC/C=C\CCCCCCCC
- 2 x oxidized [2Fe-2S]-[ferredoxin]: GENERIC:10000; reactive part [2Fe-2S](2+) (CHEBI:33737)
- 2 x H2O [water]: CHEBI:15377; formula H2O, charge 0; SMILES O
Reaction SMILES (left to right): *OC[C@@H](COC(*)=O)OC(=O)CCCCCCCCCCCCCCC.S1[Fe]S[Fe+]1.S1[Fe]S[Fe+]1.O=O.[H+].[H+]>>*OC[C@@H](COC(*)=O)OC(=O)CCCCC/C=C\CCCCCCCC.S1[Fe+]S[Fe+]1.S1[Fe+]S[Fe+]1.[H]O[H].[H]O[H]
Status: approved, chemically balanced.
Gene Ontology function: GO:0102843 palmitoyl-[glycerolipid] 7-desaturase activity
Cross-references: MetaCyc RXN-16048
Comment: Cited in: "A mutant of Arabidopsis deficient in desaturation of palmitic acid in leaf lipids." Kunst, L., Browse, J., Somerville, C.R. Plant Physiology, 1989, 90:943-947

Enzymes curated in Swiss-Prot (1 proteins, 1 organisms):
- Arabidopsis thaliana (Mouse-ear cress): ADS3, Palmitoyl-monogalactosyldiacylglycerol delta-7 desaturase, chloroplastic (Q949X0; experimental; PMID:15579662)

Literature: PMID:15579662
